Reaction: H2O + Methacrylonitrile <-> Methacrylamide (SABIO-RK)
MetaNetX Reaction: MNXR133916

Rhodococcus erythropolis: nitrile hydratase (EC 4.2.1.84), nthB (P13449), nthA (P13448), nthA (P13448). Source: Mutational study on alphaGln90 of Fe-type nitrile hydratase from Rhodococcus sp. N771 (PMID 16636455).
  H2O + Methacrylonitrile => Methacrylamide
  Methacrylonitrile + H2O => Methacrylamide
  H2O + Methacrylonitrile => Methacrylamide; inhibited by Butanoate
  Methacrylonitrile + H2O => Methacrylamide; inhibited by Butanoate
  values for wildtype, pH 7.5: Km(Methacrylonitrile) 0.00068 M, kcat(Methacrylonitrile) 916.7 s^-1, kcat/Km(Methacrylonitrile) 1.35e+06 M^-1 s^-1
  values for mutant alpha-Q90E, pH 7.5: Km(Methacrylonitrile) 0.00028 M, kcat(Methacrylonitrile) 216.7 s^-1, kcat/Km(Methacrylonitrile) 7.667e+05 M^-1 s^-1
  values for mutant alpha-Q90N, pH 7.5: Km(Methacrylonitrile) 0.0026 M, kcat(Methacrylonitrile) 43.33 s^-1, kcat/Km(Methacrylonitrile) 1.65e+04 M^-1 s^-1
  values for mutant beta-R56K, pH 7.5: Km(Methacrylonitrile) 0.0019 M, kcat(Methacrylonitrile) 2 s^-1, kcat/Km(Methacrylonitrile) 1050 M^-1 s^-1
Rhodococcus erythropolis: nitrile hydratase (EC 4.2.1.84), nthB (P13449), nthA (P13448), nthB (P13449). Source: Mutational study on alphaGln90 of Fe-type nitrile hydratase from Rhodococcus sp. N771 (PMID 16636455).
  H2O + Methacrylonitrile => Methacrylamide; rate law Michaelis-Menten; recombinant; pH 7.5; Km(Methacrylonitrile) 0.00068 M, kcat 916.7 s^-1, Vmax 0.02 katal g^-1, kcat/Km(Methacrylonitrile) 1.35e+06 M^-1 s^-1
  Methacrylonitrile + H2O => Methacrylamide; inhibited by Butanoate; rate law Competitive inhibition; recombinant; pH 7.5; Ki(Butanoate) 0.0062 ± 0.0009 M, Vmax 0.02 katal g^-1